Curated chemical-gene interactions, Comparative Toxicogenomics Database (part 36 of 72)
Organism: Homo sapiens

- [Air Pollutants results in increased abundance of the compound] which results in increased expression of MIR3929 mRNA (PMID 38156290)
- [Air Pollutants, Occupational results in increased abundance of the compound] which results in increased expression of MIR424 mRNA (PMID 27506416)
- [Air Pollutants results in increased abundance of the compound] which results in decreased expression of MIR4322 mRNA (PMID 38200189)
- [Air Pollutants results in increased abundance of the compound] which results in decreased expression of MIR4453HG mRNA (PMID 38200189)
- [Air Pollutants results in increased abundance of the compound] which results in decreased expression of MIR4485 mRNA (PMID 38200189)
- [the compound results in increased expression of MIR4516 mRNA] which results in decreased expression of RPL37 mRNA (PMID 27329587)
- [the compound results in increased expression of MIR4516 mRNA] which results in decreased expression of UBA52 mRNA (PMID 27329587)
- [Air Pollutants results in increased abundance of the compound] which results in increased expression of MIR451A mRNA (PMID 37037173)
- [Air Pollutants results in increased abundance of [the compound co-treated with Carbon co-treated with Sulfur Dioxide co-treated with Nitrogen Oxides]] which results in increased expression of MIR466 mRNA (PMID 31268311)
- [Air Pollutants results in increased abundance of the compound] which results in decreased expression of MIR4675 mRNA (PMID 38200189)
- [Air Pollutants results in increased abundance of the compound] which results in increased expression of MIR4755 mRNA (PMID 37586242)
- [Air Pollutants results in increased abundance of [the compound co-treated with Carbon co-treated with Sulfur Dioxide co-treated with Nitrogen Oxides]] which results in increased expression of MIR483 mRNA (PMID 31268311)
- [Air Pollutants results in increased abundance of [the compound co-treated with Carbon co-treated with Sulfur Dioxide co-treated with Nitrogen Oxides]] which results in increased expression of MIR503 mRNA (PMID 31268311)
- [Air Pollutants results in increased abundance of the compound] which affects the methylation of MIR5093 gene (PMID 35835166)
- [Air Pollutants results in increased abundance of the compound] which results in decreased expression of MIR518D mRNA (PMID 38200189)
- [Air Pollutants results in increased abundance of the compound] which results in decreased expression of MIR518E mRNA (PMID 38200189)
- [Air Pollutants results in increased abundance of the compound] which results in decreased expression of MIR521-2 mRNA (PMID 38200189)
- [Air Pollutants results in increased abundance of the compound] which results in decreased expression of MIR524 mRNA (PMID 38200189)
- [Air Pollutants results in increased abundance of the compound] which results in decreased expression of MIR573 mRNA (PMID 38200189)
- [Air Pollutants results in increased abundance of [the compound co-treated with Carbon co-treated with Sulfur Dioxide co-treated with Nitrogen Oxides co-treated with Carbon Monoxide]] which results in increased expression of MIR615 mRNA (PMID 31268311)
- MIR6515 mRNA inhibits the reaction [the compound results in increased expression of TNF mRNA] (PMID 35798096)
- [Air Pollutants results in increased abundance of [the compound co-treated with Carbon co-treated with Sulfur Dioxide co-treated with Nitrogen Oxides co-treated with Carbon Monoxide]] which results in increased expression of MIR6722 mRNA (PMID 31268311)
- [Air Pollutants results in increased abundance of the compound] which results in decreased expression of MIR9-1 (PMID 24257509)
- [Air Pollutants results in increased abundance of [the compound co-treated with Carbon co-treated with Sulfur Dioxide co-treated with Nitrogen Oxides co-treated with Carbon Monoxide]] which results in increased expression of MIR93 mRNA (PMID 31268311)
- [Air Pollutants results in increased abundance of the compound] which affects the secretion of MIR93 (PMID 36640488)
- [Air Pollutants results in increased abundance of the compound] which results in increased expression of MIR93 mRNA (PMID 37037173)
- [Air Pollutants results in increased abundance of the compound analog] which results in decreased expression of MIR99AHG mRNA (PMID 38156290)
- [Air Pollutants results in increased abundance of the compound] which results in decreased expression of MIR99AHG mRNA (PMID 38156290)
- [Air Pollutants results in increased abundance of the compound] which results in increased expression of MIRLET7C (PMID 37692372)
- [Air Pollutants results in increased abundance of the compound] which results in decreased expression of MIRLET7D mRNA (PMID 37586242)
- [Air Pollutants results in increased abundance of [Carbon co-treated with the compound]] which results in increased expression of MIRLET7E mRNA (PMID 31268311)
- [Air Pollutants results in increased abundance of [the compound co-treated with Carbon co-treated with Sulfur Dioxide co-treated with Nitrogen Oxides co-treated with Carbon Monoxide]] which results in increased expression of MIRLET7E mRNA (PMID 31268311)
- [Air Pollutants results in increased abundance of [the compound co-treated with Carbon co-treated with Sulfur Dioxide co-treated with Nitrogen Oxides]] which results in increased expression of MIRLET7E mRNA (PMID 31268311)
- [Air Pollutants results in increased abundance of [Carbon co-treated with the compound]] which results in increased expression of MIRLET7I mRNA (PMID 31268311)
- [Air Pollutants results in increased abundance of [the compound co-treated with Carbon co-treated with Sulfur Dioxide co-treated with Nitrogen Oxides co-treated with Carbon Monoxide]] which results in increased expression of MIRLET7I mRNA (PMID 31268311)
- 2-methyl-2H-pyrazole-3-carboxylic acid (2-methyl-4-o-tolylazophenyl)amide inhibits the reaction [the compound results in increased expression of MIS12 mRNA] (PMID 28655636)
- [Air Pollutants results in increased abundance of the compound] which results in decreased expression of MIS12 mRNA (PMID 37586242)
- [Air Pollutants results in increased abundance of the compound] which results in increased expression of MIS12 mRNA (PMID 38156290)
- [Vehicle Emissions results in increased abundance of the compound] which results in increased expression of MIS12 mRNA (PMID 36877189)
- [Air Pollutants results in increased abundance of the compound] which results in decreased expression of MIS18A mRNA (PMID 37586242)
- [Vehicle Emissions results in increased abundance of the compound] which results in increased expression of MIS18BP1 mRNA (PMID 36877189)
- [Air Pollutants results in increased abundance of the compound analog] which results in decreased expression of MISP mRNA (PMID 38156290)
- [Air Pollutants results in increased abundance of the compound] which results in decreased expression of MISP mRNA (PMID 38156290)
- [Air Pollutants results in increased abundance of the compound analog] which results in decreased expression of MISP3 mRNA (PMID 38156290)
- [Air Pollutants results in increased abundance of the compound] which results in decreased expression of MISP3 mRNA (PMID 38156290)
- [Air Pollutants results in increased abundance of the compound] which results in decreased expression of MITD1 mRNA (PMID 37586242)
- [[Gasoline co-treated with Ethanol] results in increased abundance of [the compound co-treated with Polycyclic Aromatic Hydrocarbons]] which results in decreased expression of MITD1 mRNA (PMID 29432896)
- Acetylcysteine inhibits the reaction [the compound results in decreased expression of MKI67 protein] (PMID 32745510)
- [Air Pollutants results in increased abundance of the compound analog] which results in decreased expression of MKI67 mRNA (PMID 38156290)
- [Air Pollutants results in increased abundance of the compound] which results in decreased expression of MKI67 mRNA (PMID 38156290)
- [Polystyrenes results in increased abundance of the compound] which results in increased expression of MKI67 mRNA (PMID 31756791)
- [Air Pollutants results in increased abundance of the compound] which results in decreased expression of MKKS mRNA (PMID 37586242)
- [[Gasoline co-treated with 1-Butanol] results in increased abundance of [the compound co-treated with Polycyclic Aromatic Hydrocarbons]] which results in decreased expression of MKKS mRNA (PMID 29432896)
- oxidized-L-alpha-1-palmitoyl-2-arachidonoyl-sn-glycero-3-phosphorylcholine promotes the reaction [the compound affects the expression of MKLN1 mRNA] (PMID 17655762)
- the compound promotes the reaction [oxidized-L-alpha-1-palmitoyl-2-arachidonoyl-sn-glycero-3-phosphorylcholine affects the expression of MKLN1 mRNA] (PMID 17655762)
- [Vehicle Emissions results in increased abundance of the compound] which results in increased expression of MKLN1 mRNA (PMID 36877189)
- [Vehicle Emissions results in increased abundance of the compound] which results in increased expression of MKNK1 mRNA (PMID 36877189)
- [Vehicle Emissions results in increased abundance of the compound] which results in increased expression of MKRN1 mRNA (PMID 36877189)
- [[Gasoline co-treated with 1-Butanol] results in increased abundance of [the compound co-treated with Polycyclic Aromatic Hydrocarbons]] which results in increased expression of MLF2 mRNA (PMID 29432896)
- [Air Pollutants results in increased abundance of the compound] which results in decreased expression of MLH1 mRNA (PMID 37586242)
- [[Gasoline co-treated with 1-Butanol] results in increased abundance of [the compound co-treated with Polycyclic Aromatic Hydrocarbons]] which results in decreased expression of MLKL mRNA (PMID 29432896)
- [[Gasoline co-treated with isobutyl alcohol] results in increased abundance of [the compound co-treated with Polycyclic Aromatic Hydrocarbons]] which results in decreased expression of MLKL mRNA (PMID 29432896)
- [Air Pollutants results in increased abundance of the compound] which results in increased expression of MLLT1 mRNA (PMID 37586242)
- [Air Pollutants results in increased abundance of the compound] which results in increased expression of MLLT10P1 mRNA (PMID 37586242)
- [Air Pollutants results in increased abundance of the compound] which results in decreased expression of MLLT11 mRNA (PMID 37586242, 38156290)
- [Air Pollutants results in increased abundance of the compound analog] which results in decreased expression of MLLT3 mRNA (PMID 38156290)
- [Air Pollutants results in increased abundance of the compound] which results in decreased expression of MLLT3 mRNA (PMID 38156290)
- [Air Pollutants results in increased abundance of the compound] which results in increased expression of MLLT6 mRNA (PMID 37586242)
- [Air Pollutants results in increased abundance of the compound] which affects the methylation of and affects the expression of MLST8 mRNA (PMID 33212358)
- [Air Pollutants results in increased abundance of the compound] which results in increased expression of MLXIP mRNA (PMID 37586242)
- [Air Pollutants results in increased abundance of the compound] which results in decreased expression of MLXIPL mRNA (PMID 38156290)
- [[Gasoline co-treated with isobutyl alcohol] results in increased abundance of [the compound co-treated with Polycyclic Aromatic Hydrocarbons]] which results in decreased expression of MMACHC mRNA (PMID 29432896)
- [Air Pollutants results in increased abundance of the compound] which results in decreased expression of MMADHC mRNA (PMID 37586242)
- [Air Pollutants results in increased abundance of the compound] which results in decreased expression of MMD mRNA (PMID 37586242)
- [Air Pollutants results in increased abundance of the compound] which results in decreased expression of MME mRNA (PMID 37586242)
- 2-(2-amino-3-methoxyphenyl)-4H-1-benzopyran-4-one inhibits the reaction [the compound results in increased expression of MMP1 mRNA] (PMID 17449795)
- 2-(2-amino-3-methoxyphenyl)-4H-1-benzopyran-4-one inhibits the reaction [the compound results in increased expression of MMP1 mRNA polymorphism] (PMID 19337515)
- 2-(2-amino-3-methoxyphenyl)-4H-1-benzopyran-4-one inhibits the reaction [the compound results in increased secretion of MMP1 protein] (PMID 19337515)
- 2-methyl-2H-pyrazole-3-carboxylic acid (2-methyl-4-o-tolylazophenyl)amide inhibits the reaction [the compound results in increased expression of MMP1 mRNA] (PMID 28655636)
- AAL 881 inhibits the reaction [the compound results in increased expression of MMP1 mRNA polymorphism] (PMID 19337515)
- AAL 881 inhibits the reaction [the compound results in increased secretion of MMP1 protein] (PMID 19337515)
- Acetylcysteine inhibits the reaction [[Air Pollutants results in increased abundance of the compound] which results in increased expression of MMP1 mRNA] (PMID 29731195)
- Acetylcysteine inhibits the reaction [the compound results in increased expression of MMP1 mRNA] (PMID 17449795)
- [Air Pollutants results in increased abundance of the compound analog] which results in increased expression of MMP1 mRNA (PMID 38156290)
- [Air Pollutants results in increased abundance of the compound] which results in decreased expression of MMP1 mRNA (PMID 37586242)
- [Air Pollutants results in increased abundance of the compound] which results in increased expression of MMP1 mRNA (PMID 29731195, 32487172, 36685853)
- [Air Pollutants results in increased abundance of the compound] which results in increased secretion of MMP1 protein (PMID 29731195)
- carazolol inhibits the reaction [[the compound co-treated with Methylene Chloride] results in increased expression of MMP1 mRNA] (PMID 30503853)
- dieckol inhibits the reaction [the compound results in increased expression of MMP1 protein] (PMID 33164846)
- diphenyleneiodonium inhibits the reaction [the compound results in increased expression of MMP1 mRNA] (PMID 17449795)
- diphlorethohydroxycarmalol inhibits the reaction [the compound results in increased expression of MMP1 protein] (PMID 32111060)
- epigallocatechin gallate inhibits the reaction [the compound results in increased expression of MMP1 protein] (PMID 31252129)
- Fish Oils inhibits the reaction [[Vehicle Emissions results in increased abundance of the compound] which results in increased expression of and results in increased activity of MMP1 protein] (PMID 30669248)
- Fish Oils inhibits the reaction [[Vehicle Emissions results in increased abundance of the compound] which results in increased expression of MMP1 mRNA] (PMID 30669248)
- hyperoside inhibits the reaction [the compound results in increased expression of MMP1 protein] (PMID 38848825)
- LBT 613 inhibits the reaction [the compound results in increased expression of MMP1 mRNA polymorphism] (PMID 19337515)
- LBT 613 inhibits the reaction [the compound results in increased secretion of MMP1 protein] (PMID 19337515)
- MMP1 gene polymorphism affects the reaction [the compound results in increased expression of MMP1 mRNA] (PMID 19337515, 19337515)
- MMP1 gene SNP affects the susceptibility to the compound (PMID 19590686)
- NOX4 mutant form inhibits the reaction [the compound results in increased expression of MMP1 mRNA] (PMID 17449795)
- [the compound co-treated with Methylene Chloride] results in increased expression of MMP1 mRNA (PMID 30503853)
- the compound results in increased expression of and results in increased activity of MMP1 protein (PMID 17449795)
- the compound results in increased expression of and results in increased secretion of MMP1 protein (PMID 27995036)
- U 0126 inhibits the reaction [the compound results in increased expression of MMP1 mRNA polymorphism] (PMID 19337515)
- U 0126 inhibits the reaction [the compound results in increased secretion of MMP1 protein] (PMID 19337515)
- [Vehicle Emissions results in increased abundance of the compound] which results in increased expression of and results in increased activity of MMP1 protein (PMID 30669248)
- [Vehicle Emissions results in increased abundance of the compound] which results in increased expression of MMP1 mRNA (PMID 29751765, 30669248)
- dieckol inhibits the reaction [the compound results in increased expression of MMP13 protein] (PMID 33164846)
- diphlorethohydroxycarmalol inhibits the reaction [the compound results in increased expression of MMP13 protein] (PMID 32111060)
- epigallocatechin gallate inhibits the reaction [the compound results in increased expression of MMP13 protein] (PMID 31252129)
- [Air Pollutants results in increased abundance of the compound analog] which results in decreased expression of MMP15 mRNA (PMID 38156290)
- [Air Pollutants results in increased abundance of the compound] which results in decreased expression of MMP15 mRNA (PMID 38156290)
- [Air Pollutants results in increased abundance of the compound] which results in decreased expression of MMP17 mRNA (PMID 38156290)
- [Air Pollutants results in increased abundance of the compound] which results in increased expression of MMP17 mRNA (PMID 37586242)
- [Air Pollutants results in increased abundance of the compound] which results in decreased expression of MMP2 mRNA (PMID 38156290)
- [Air Pollutants results in increased abundance of the compound] which results in increased expression of MMP2 mRNA (PMID 39671242)
- [Air Pollutants results in increased abundance of the compound] which results in increased expression of MMP2 protein (PMID 39671242)
- dieckol inhibits the reaction [the compound results in increased expression of MMP2 protein] (PMID 33164846)
- epigallocatechin gallate inhibits the reaction [the compound results in increased expression of MMP2 protein] (PMID 31252129)
- Fish Oils inhibits the reaction [[Vehicle Emissions results in increased abundance of the compound] which results in increased expression of MMP2 protein] (PMID 30669248)
- Glucose promotes the reaction [the compound results in increased activity of MMP2 protein] (PMID 26179980)
- Glucose promotes the reaction [the compound results in increased expression of MMP2 mRNA] (PMID 26179980)
- SB 203580 inhibits the reaction [Glucose promotes the reaction [the compound results in increased activity of MMP2 protein]] (PMID 26179980)
- [Vehicle Emissions results in increased abundance of the compound] which results in increased expression of MMP2 protein (PMID 30669248)
- [Air Pollutants results in increased abundance of the compound] which results in increased expression of MMP25-AS1 mRNA (PMID 37586242)
- [Air Pollutants results in increased abundance of the compound analog] which results in decreased expression of MMP28 mRNA (PMID 38156290)
- [Air Pollutants results in increased abundance of the compound] which results in decreased expression of MMP28 mRNA (PMID 38156290)
- diphlorethohydroxycarmalol inhibits the reaction [the compound results in increased expression of MMP3 protein] (PMID 32111060)
- dieckol inhibits the reaction [the compound results in increased expression of MMP8 protein] (PMID 33164846)
- diphlorethohydroxycarmalol inhibits the reaction [the compound results in increased expression of MMP8 protein] (PMID 32111060)
- epigallocatechin gallate inhibits the reaction [the compound results in increased expression of MMP8 protein] (PMID 31252129)
- [Air Pollutants results in increased abundance of the compound] which results in increased expression of MMP9 mRNA (PMID 39671242)
- [Air Pollutants results in increased abundance of the compound] which results in increased expression of MMP9 protein (PMID 39671242)
- dieckol inhibits the reaction [the compound results in increased expression of MMP9 protein] (PMID 33164846)
- diphlorethohydroxycarmalol inhibits the reaction [the compound results in increased expression of MMP9 protein] (PMID 32111060)
- epigallocatechin gallate inhibits the reaction [the compound results in increased expression of MMP9 protein] (PMID 31252129)
- Fish Oils inhibits the reaction [[Vehicle Emissions results in increased abundance of the compound] which results in increased expression of MMP9 protein] (PMID 30669248)
- Glucose promotes the reaction [the compound results in increased activity of MMP9 protein] (PMID 26179980)
- Glucose promotes the reaction [the compound results in increased expression of MMP9 mRNA] (PMID 26179980)
- hyperoside inhibits the reaction [the compound results in increased expression of MMP9 protein] (PMID 38848825)
- necrostatin-1 inhibits the reaction [the compound results in increased expression of MMP9 mRNA] (PMID 35247514)
- necrostatin-1 inhibits the reaction [the compound results in increased secretion of MMP9 protein] (PMID 35247514)
- N-(N-(3,5-difluorophenacetyl)alanyl)phenylglycine tert-butyl ester inhibits the reaction [[Air Pollutants results in increased abundance of the compound] which results in increased expression of MMP9 protein] (PMID 39671242)
- SB 203580 inhibits the reaction [Glucose promotes the reaction [the compound results in increased activity of MMP9 protein]] (PMID 26179980)
- [Vehicle Emissions results in increased abundance of the compound] which results in increased expression of MMP9 protein (PMID 30669248)
- [Vehicle Emissions results in increased abundance of the compound] which results in increased secretion of MMP9 protein (PMID 29716632)
- [[Gasoline co-treated with Ethanol] results in increased abundance of [the compound co-treated with Polycyclic Aromatic Hydrocarbons]] which results in increased expression of MMS19 mRNA (PMID 29432896)
- [[Gasoline co-treated with isobutyl alcohol] results in increased abundance of [the compound co-treated with Polycyclic Aromatic Hydrocarbons]] which results in increased expression of MMS19 mRNA (PMID 29432896)
- [Air Pollutants results in increased abundance of the compound] which results in decreased expression of MMUT mRNA (PMID 37586242)
- [Air Pollutants results in increased abundance of the compound analog] which results in decreased expression of MN1 mRNA (PMID 38156290)
- [Air Pollutants results in increased abundance of the compound] which results in decreased expression of MN1 mRNA (PMID 38156290)
- [Air Pollutants results in increased abundance of the compound] which results in decreased expression of MND1 mRNA (PMID 37586242)
- [Air Pollutants results in increased abundance of the compound] which results in decreased expression of MOAP1 mRNA (PMID 37586242)
- [Air Pollutants results in increased abundance of the compound] which results in decreased expression of MOB1B mRNA (PMID 37586242)
- [Air Pollutants results in increased abundance of the compound] which results in increased expression of MOB3A mRNA (PMID 37586242)
- [Air Pollutants results in increased abundance of the compound analog] which results in decreased expression of MOB3B mRNA (PMID 38156290)
- [Air Pollutants results in increased abundance of the compound] which results in decreased expression of MOB3B mRNA (PMID 38156290)
- [Air Pollutants results in increased abundance of the compound analog] which results in increased expression of MOCOS mRNA (PMID 38156290)
- [Air Pollutants results in increased abundance of the compound] which results in increased expression of MOCOS mRNA (PMID 38156290)
- [[Gasoline co-treated with 1-Butanol] results in increased abundance of [the compound co-treated with Polycyclic Aromatic Hydrocarbons]] which results in increased expression of MOCOS mRNA (PMID 29432896)
- [Vehicle Emissions results in increased abundance of the compound] which results in decreased expression of MOCS1 mRNA (PMID 36877189)
- [Air Pollutants results in increased abundance of the compound] which results in decreased expression of MOCS2-DT mRNA (PMID 38200189)
- [Gasoline results in increased abundance of [the compound co-treated with Polycyclic Aromatic Hydrocarbons]] which results in increased expression of MOK mRNA (PMID 29432896)
- [Air Pollutants results in increased abundance of the compound] which results in decreased expression of MORC3 mRNA (PMID 37586242)
- [Air Pollutants results in increased abundance of the compound] which results in decreased expression of MORC4 mRNA (PMID 37586242)
- [Air Pollutants results in increased abundance of the compound] which results in increased expression of MORC4 mRNA (PMID 38156290)
- [Air Pollutants results in increased abundance of the compound] which results in decreased expression of MORF4L1 mRNA (PMID 37586242)
- [Vehicle Emissions results in increased abundance of the compound] which results in decreased expression of MORF4L1 mRNA (PMID 36877189)
- [Air Pollutants results in increased abundance of the compound] which results in decreased expression of MORF4L2 mRNA (PMID 37586242)
- [Vehicle Emissions results in increased abundance of the compound] which results in increased expression of MORF4L2 mRNA (PMID 36877189)
- [Air Pollutants results in increased abundance of the compound] which results in decreased expression of MORN2 mRNA (PMID 37586242)
- [Air Pollutants results in increased abundance of the compound] which results in decreased expression of MOSMO mRNA (PMID 37586242)
- [Air Pollutants results in increased abundance of the compound] which results in increased expression of MOSMO mRNA (PMID 38156290)
- [Air Pollutants results in increased abundance of the compound] which results in decreased expression of MOSPD1 mRNA (PMID 37586242)
- [Air Pollutants results in increased abundance of the compound] which results in increased expression of MOSPD1 mRNA (PMID 38156290)
- [Air Pollutants results in increased abundance of the compound] which results in decreased expression of MOSPD3 mRNA (PMID 38156290)
- [Air Pollutants results in increased abundance of the compound] which results in decreased expression of MPDU1-AS1 mRNA (PMID 38156290)
- [Air Pollutants results in increased abundance of the compound] which results in decreased expression of MPDZ mRNA (PMID 37586242)
- [[Gasoline co-treated with isobutyl alcohol] results in increased abundance of [the compound co-treated with Polycyclic Aromatic Hydrocarbons]] which results in decreased expression of MPDZ mRNA (PMID 29432896)
- 2-methyl-2H-pyrazole-3-carboxylic acid (2-methyl-4-o-tolylazophenyl)amide inhibits the reaction [the compound results in increased expression of MPG mRNA] (PMID 28655636)
- [Air Pollutants results in increased abundance of the compound] which results in decreased expression of MPP1 mRNA (PMID 37586242)
- [Air Pollutants results in increased abundance of the compound analog] which results in decreased expression of MPP2 mRNA (PMID 38156290)
- [Air Pollutants results in increased abundance of the compound] which results in decreased expression of MPP2 mRNA (PMID 38156290)
- [Air Pollutants results in increased abundance of the compound analog] which results in decreased expression of MPP7 mRNA (PMID 38156290)
- [Air Pollutants results in increased abundance of the compound] which results in decreased expression of MPP7 mRNA (PMID 38156290)
- [Air Pollutants results in increased abundance of the compound] which results in decreased expression of MPPED2 mRNA (PMID 26382838)
- [Vehicle Emissions results in increased abundance of the compound] which results in decreased expression of MPRIP mRNA (PMID 36877189)
- [Air Pollutants results in increased abundance of the compound] which results in increased expression of MPV17L mRNA (PMID 38156290)
- [Air Pollutants results in increased abundance of the compound analog] which results in decreased expression of MPZL2 mRNA (PMID 38156290)
- [Air Pollutants results in increased abundance of the compound] which results in decreased expression of MPZL2 mRNA (PMID 38156290)
- [[Gasoline co-treated with 1-Butanol] results in increased abundance of [the compound co-treated with Polycyclic Aromatic Hydrocarbons]] which results in increased expression of MPZL2 mRNA (PMID 29432896)
- [[Gasoline co-treated with Ethanol] results in increased abundance of [the compound co-treated with Polycyclic Aromatic Hydrocarbons]] which results in increased expression of MPZL2 mRNA (PMID 29432896)
- [[Gasoline co-treated with isobutyl alcohol] results in increased abundance of [the compound co-treated with Polycyclic Aromatic Hydrocarbons]] which results in increased expression of MPZL2 mRNA (PMID 29432896)
- [Gasoline results in increased abundance of [the compound co-treated with Polycyclic Aromatic Hydrocarbons]] which results in increased expression of MPZL2 mRNA (PMID 29432896)
- [Air Pollutants results in increased abundance of the compound analog] which results in increased expression of MRAS mRNA (PMID 38156290)
- [Air Pollutants results in increased abundance of the compound] which results in increased expression of MRAS mRNA (PMID 38156290)
- [Air Pollutants results in increased abundance of the compound] which results in decreased expression of MRFAP1 mRNA (PMID 35653832, 37586242)
- [Air Pollutants results in increased abundance of the compound] which results in decreased expression of MRFAP1L1 mRNA (PMID 37586242)
- [Air Pollutants results in increased abundance of the compound] which results in decreased expression of MRGPRF mRNA (PMID 37586242)
- [Vehicle Emissions results in increased abundance of the compound] which results in decreased expression of MRM2 mRNA (PMID 36877189)
- [Air Pollutants results in increased abundance of the compound] which results in decreased expression of MRM3 mRNA (PMID 37586242)
- [Vehicle Emissions results in increased abundance of the compound] which results in increased expression of MROH1 mRNA (PMID 36877189)
- [Air Pollutants results in increased abundance of the compound] which results in decreased expression of MROH6 mRNA (PMID 38156290)
- [Air Pollutants results in increased abundance of the compound analog] which results in increased expression of MROH8 mRNA (PMID 38156290)
- [Air Pollutants results in increased abundance of the compound] which results in increased expression of MROH8 mRNA (PMID 38156290)
- [Air Pollutants results in increased abundance of the compound] which results in decreased expression of MRPL1 mRNA (PMID 37586242)

Compound: Particulate Matter (MeSH D052638)
